a LolA lipoprotein chaperone (cpd48808) in ModelSEED biochemistry

MetaCyc LolA

Formed in:
- a LolA-lipoprotein complex [inside] <=> a-mature-triacylated-lipoprotein [outside] + a LolA lipoprotein chaperone [inside] (rxn59253)
Consumed in:
- H2O [inside] + ATP [inside] + a-mature-triacylated-lipoprotein [outside] + a LolA lipoprotein chaperone [outside] <=> ADP [inside] + Phosphate [inside] + H+ [inside] + a LolA-lipoprotein complex [outside] (rxn59344)